A lipid-related gene of Macaca mulatta (LIPID MAPS Proteome Database).

Similarity: Belongs to the calycin superfamily. Fatty-acid binding protein (FABP) family.
GO function: retinoic acid binding (IEA); transporter activity (IEA)
GO process: embryonic forelimb morphogenesis (IEA); retinoic acid metabolic process (IEA)
GO component: cytoplasm (IEA); extracellular vesicular exosome (IEA); nucleus (IEA)
Domains: Calycin; Calycin-like; Cytosolic fatty-acid binding; Lipocalin/cytosolic fatty-acid binding domain

This is CRABP2, cellular retinoic acid binding protein 2 (Macaca mulatta).